Reaction: NADP(+) + a 3beta-hydroxysteroid = a 3-oxosteroid + NADPH
Not balanced or not checked.
Compounds:
- NADP(+) (MNXM5; chebi:58349), C21H25N7O17P3, charge -3, SMILES NC(=O)C1=CC=C[N+]([C@@H]2O[C@H](COP(=O)([O-])OP(=O)([O-])OC[C@H]3O[C@@H](N4C=NC5=C4N=CN=C5N)[C@H](OP(=O)([O-])[O-])[C@@H]3O)[C@@H](O)[C@H]2O)=C1
- a 3beta-hydroxysteroid (MNXM729148; chebi:36836), C19H31O*, charge 0, SMILES [*]C1CCC2C3CCC4C[C@@H](O)CCC4(C)C3CCC12C
- a 3-oxosteroid (MNXM734939; chebi:47788), C19H29O*, charge 0, SMILES [*]C1CCC2C3CCC4CC(=O)CCC4(C)C3CCC12C
- NADPH (MNXM738702; chebi:57783), C21H26N7O17P3, charge -4, SMILES NC(=O)C1=CN([C@@H]2O[C@H](COP(=O)([O-])OP(=O)([O-])OC[C@H]3O[C@@H](N4C=NC5=C4N=CN=C5N)[C@H](OP(=O)([O-])[O-])[C@@H]3O)[C@@H](O)[C@H]2O)C=CC1

The same reaction in each source database:
- MetaCyc: a 3beta-hydroxysteroid + NADP+ <= a 3-oxosteroid + NADPH + H+
- Rhea: a 3beta-hydroxysteroid + NADP(+) = a 3-oxosteroid + NADPH + H(+)
- ModelSEED: NADP + 3-Beta-Hydroxysterols = NADPH + H+ + 3-Oxosteroids

Names: 3beta-hydroxysteroid 3-dehydrogenase
EC numbers: 1.1.1.270 (3beta-hydroxysteroid 3-dehydrogenase)
Source identifiers: MetaCyc RXN-13686, Rhea 34787, ModelSEED rxn45391
MetaNetX MNXR118245
